MNXR186935: reaction in the MetaNetX namespace

Reaction: diphosphate + AMP + a cis-3-alkyl-4-alkyloxetan-2-one = ATP + 2-Alkyl-3-hydroxy-fatty-acids
Mass and charge balanced.
Compounds:
- diphosphate (MNXM11; chebi:33019), HO7P2, charge -3, SMILES [H]OP(=O)([O-])OP(=O)([O-])[O-]
- AMP (MNXM728294; chebi:456215), C10H12N5O7P, charge -2, SMILES NC1=NC=NC2=C1N=CN2[C@@H]1O[C@H](COP(=O)([O-])[O-])[C@@H](O)[C@H]1O
- a cis-3-alkyl-4-alkyloxetan-2-one (MNXM742212; chebi:138483), C3H2O2*2, charge 0, SMILES [*][C@@H]1OC(=O)[C@@H]1[*]
- ATP (MNXM3; chebi:30616), C10H12N5O13P3, charge -4, SMILES NC1=NC=NC2=C1N=CN2[C@@H]1O[C@H](COP(=O)([O-])OP(=O)([O-])OP(=O)([O-])[O-])[C@@H](O)[C@H]1O
- 2-Alkyl-3-hydroxy-fatty-acids (MNXM744273; seedM:cpd36650), C3H3O3*2, charge -1, SMILES [*][C@H](O)[C@@H]([*])C(=O)[O-]

The same reaction in each source database:
- ModelSEED rxn46548: ATP + 2-Alkyl-3-hydroxy-fatty-acids = PPi + AMP + H+ + CPD-19854
